Recon3D: Transport, extracellular (part 2 of 22)
Organism: Homo sapiens
2851 reactions and 317 genes.

146. Resistance-Nodulation-Cell Division (Rnd) Tcdb:2.A.60.1.14
   Bicarbonate [cytosol] + Reduced Glutathione [cytosol] + Lithocholate [extracellular space] <=> Bicarbonate [extracellular space] + Reduced Glutathione [extracellular space] + Lithocholate [cytosol]
   Genes: SLCO1A2
   Evidence: PMID 11076394, 11076396, 14579113

147. Transport of Lithocholate, Active Transport, EC 6.3.2.11
   H2O [cytosol] + ATP [cytosol] + Lithocholate [cytosol] => H+ [cytosol] + ADP [cytosol] + Orthophosphate [cytosol] + Lithocholate [extracellular space]
   Genes: ABCB11 or ABCC3 or ABCC11
   Evidence: PMID 19498215

148. Resistance-Nodulation-Cell Division (Rnd) Tcdb:2.A.60.1.14
   Bicarbonate [cytosol] + Glutathionyl-Leuc4 [cytosol] + Lithocholate [extracellular space] => Bicarbonate [extracellular space] + Glutathionyl-Leuc4 [extracellular space] + Lithocholate [cytosol]
   Genes: SLCO1A2
   Evidence: PMID 11076394, 11076396, 14579113

149. Transport of Lithocholate, Sodium Symport
   Sodium [cytosol] + Lithocholate [cytosol] <=> Sodium [extracellular space] + Lithocholate [extracellular space]
   Genes: SLC10A1
   Evidence: PMID 19498215

150. Resistance-Nodulation-Cell Division (Rnd) Tcdb:2.A.60.1.14
   Bicarbonate [cytosol] + 1-(S-Glutathionyl)-2,4-Dinitrobenzene [cytosol] + Lithocholate [extracellular space] => Bicarbonate [extracellular space] + 1-(S-Glutathionyl)-2,4-Dinitrobenzene [extracellular space] + Lithocholate [cytosol]
   Genes: SLCO1A2
   Evidence: PMID 11076394, 11076396, 14579113

151. Estradiol Glucuronide Transport via Bicarbonate Antiport
   Bicarbonate [cytosol] + 17Beta-Estradiol 3-Glucosiduronic Acid [extracellular space] <=> Bicarbonate [extracellular space] + 17Beta-Estradiol 3-Glucosiduronic Acid [cytosol]
   Genes: SLCO1B3 or SLCO4A1 or SLCO1B1 or SLCO1A2 or SLCO1C1
   Evidence: PMID 12507753, 9007731, 9334206

152. 17-Beta-D-Glucuronide Transport (ATP-Dependent)
   H2O [cytosol] + ATP [cytosol] + 17Beta-Estradiol 3-Glucosiduronic Acid [cytosol] => H+ [cytosol] + ADP [cytosol] + Orthophosphate [cytosol] + 17Beta-Estradiol 3-Glucosiduronic Acid [extracellular space]
   Genes: ABCC4
   Evidence: PMID 11447229, 12637526, 12835412

153. 17Beta-Estradiol 3-Glucosiduronic Acid Transport by ABCa8
   H2O [cytosol] + ATP [cytosol] + 17Beta-Estradiol 3-Glucosiduronic Acid [extracellular space] => H+ [cytosol] + ADP [cytosol] + Orthophosphate [cytosol] + 17Beta-Estradiol 3-Glucosiduronic Acid [cytosol]
   Genes: ABCA8

154. Transport of Estrone 3-Sulfate  via Bicarbonate Antiport
   Bicarbonate [cytosol] + Estrone 3-Sulfate [extracellular space] <=> Bicarbonate [extracellular space] + Estrone 3-Sulfate [cytosol]
   Genes: SLCO2B1 or SLCO1B1 or SLCO1C1 or SLCO1A2 or SLCO3A1 or SLCO4A1 or SLCO1B3
   Evidence: PMID 12507753, 9007731, 9334206

155. Organic Anion Transporter 5 Utilized Transport
   Estrone 3-Sulfate [extracellular space] <=> Estrone 3-Sulfate [cytosol]
   Genes: SLC22A10
   Evidence: PMID 11023036, 12739169, 12856180, 12883891, 1554704, 18021224, 4553030, 793184, 8725559, 8781017

156. Estrone-Sulphate Transport by ABCa11
   H2O [cytosol] + ATP [cytosol] + Estrone 3-Sulfate [cytosol] => H+ [cytosol] + ADP [cytosol] + Orthophosphate [cytosol] + Estrone 3-Sulfate [extracellular space]
   Genes: ABCC11

157. Transport of Estrone-3-Sulfate  via Sodium Symport
   2 Sodium [extracellular space] + Estrone 3-Sulfate [extracellular space] => 2 Sodium [cytosol] + Estrone 3-Sulfate [cytosol]
   Genes: SLC10A1
   Evidence: PMID 12851823, 8132774
   Note: electrogenic uptake NJ

158. Resistance-Nodulation-Cell Division (Rnd) Tcdb:2.A.60.1.5
   Bicarbonate [cytosol] + Estrone 3-Sulfate [extracellular space] + Glutathionyl-Leuc4 [cytosol] => Bicarbonate [extracellular space] + Estrone 3-Sulfate [cytosol] + Glutathionyl-Leuc4 [extracellular space]
   Genes: SLCO1B1
   Evidence: PMID 11076396, 14579113

159. Resistance-Nodulation-Cell Division (Rnd) Tcdb:2.A.60.1.14
   Bicarbonate [extracellular space] + Dopamine [cytosol] + Glutathionyl-Leuc4 [extracellular space] => Bicarbonate [cytosol] + Dopamine [extracellular space] + Glutathionyl-Leuc4 [cytosol]
   Genes: SLCO1A2
   Evidence: PMID 14579113

160. Resistance-Nodulation-Cell Division (Rnd) Tcdb:2.A.60.1.14
   Bicarbonate [cytosol] + Taurocholic acid [extracellular space] + Glutathionyl-Leuc4 [cytosol] => Bicarbonate [extracellular space] + Taurocholic acid [cytosol] + Glutathionyl-Leuc4 [extracellular space]
   Genes: SLCO1A2
   Evidence: PMID 11076394, 11076396, 14579113

161. Bicarbonate Transport (Cl-/Hco3- Exchange)
   Bicarbonate [extracellular space] + Chloride [cytosol] <=> Bicarbonate [cytosol] + Chloride [extracellular space]
   Genes: SLC4A2 or SLC4A9 or SLC4A1 or SLC4A3 or SLC4A3
   Evidence: PMID 11302728, 12027221, 14722772

162. Chloride Transport via Formate Antiport
   Chloride [extracellular space] + 2 Formate [cytosol] => Chloride [cytosol] + 2 Formate [extracellular space]
   Genes: SLC26A4
   Evidence: PMID 12759755

163. Transport of Glycine   via Sodium And Chloride Symport (2:1:1), Reversible
   2 Sodium [extracellular space] + Glycine [extracellular space] + Chloride [extracellular space] <=> 2 Sodium [cytosol] + Glycine [cytosol] + Chloride [cytosol]
   Genes: SLC6A9 or SLC6A9
   Evidence: PMID 12719981

164. K+-Cl- Symporter (NH4+)
   Ammonium [extracellular space] + Chloride [extracellular space] <=> Ammonium [cytosol] + Chloride [cytosol]
   Genes: SLC12A4 or SLC12A7 or SLC12A6
   Evidence: PMID 10187864, 10347194, 10600773, 121106695, 12657561, 8663127

165. K+-Cl- Symport
   Potassium [extracellular space] + Chloride [extracellular space] <=> Potassium [cytosol] + Chloride [cytosol]
   Genes: SLC12A7 or SLC12A5 or SLC12A6 or SLC12A4
   Evidence: PMID 10187864, 10347194, 10600773, 121106695, 12657561, 12739168, 8663127

166. Bicarbonate Transport (HCl/ (Hcl/NaHCO3 Exchange)
   H+ [cytosol] + Bicarbonate [extracellular space] + Sodium [extracellular space] + Chloride [cytosol] <=> H+ [extracellular space] + Bicarbonate [cytosol] + Sodium [cytosol] + Chloride [extracellular space]
   Genes: SLC4A8 or SLC4A10
   Evidence: PMID 14722772

167. Chloride Transport via Bicarbonate Antiport (2:1)
   Bicarbonate [cytosol] + 2 Chloride [extracellular space] => Bicarbonate [extracellular space] + 2 Chloride [cytosol]
   Genes: SLC26A6 or SLC26A6 or SLC26A6
   Evidence: PMID 12759755

168. Na+-K+-Cl- Symport (NH4+)
   Sodium [extracellular space] + Ammonium [extracellular space] + 2 Chloride [extracellular space] <=> Ammonium [cytosol] + Sodium [cytosol] + 2 Chloride [cytosol]
   Genes: SLC12A1 or SLC12A2
   Evidence: PMID 10617769, 12657561, 12739168, 7629105, 8640224

169. Na+-K+-Cl- Symport
   Sodium [extracellular space] + Potassium [extracellular space] + 2 Chloride [extracellular space] <=> Sodium [cytosol] + Potassium [cytosol] + 2 Chloride [cytosol]
   Genes: SLC12A1 or SLC12A2
   Evidence: PMID 10617769, 12657561, 12739168, 7629105, 8640224

170. Sulfate Transport via Chloride Antiport (2:1)
   Chloride [cytosol] + 2 Sulfate [extracellular space] => Chloride [extracellular space] + 2 Sulfate [cytosol]
   Genes: SLC26A6 or SLC26A6 or SLC26A6
   Evidence: PMID 12759755

171. Chloride Transport via Iodide Antiport
   Chloride [extracellular space] + 2 Iodide [cytosol] => Chloride [cytosol] + 2 Iodide [extracellular space]
   Genes: SLC26A4
   Evidence: PMID 12759755

172. Glycine Reversible Transport via Sodium And Chloride Symport (3:1:1)
   3 Sodium [extracellular space] + Glycine [extracellular space] + Chloride [extracellular space] <=> 3 Sodium [cytosol] + Glycine [cytosol] + Chloride [cytosol]
   Genes: SLC6A5
   Evidence: PMID 12719981

173. Transport of 3-Ureidopropionate
   2 Sodium [extracellular space] + Chloride [extracellular space] + N-Carbamoyl-Beta-Alaninate [extracellular space] <=> 2 Sodium [cytosol] + Chloride [cytosol] + N-Carbamoyl-Beta-Alaninate [cytosol]

174. Transport of 3-Ureidopropionate
   H+ [extracellular space] + N-Carbamoyl-Beta-Alaninate [extracellular space] <=> H+ [cytosol] + N-Carbamoyl-Beta-Alaninate [cytosol]

175. Transport of 3-Ureidopropionate
   N-Carbamoyl-Beta-Alaninate [extracellular space] <=> N-Carbamoyl-Beta-Alaninate [cytosol]

176. Betaine Transport by Bgt
   Sodium [extracellular space] + Chloride [extracellular space] + Glycine Betaine [extracellular space] <=> Sodium [cytosol] + Glycine Betaine [cytosol] + Chloride [cytosol]
   Genes: SLC6A12

177. Chloride Transport by Cftr
   Chloride [cytosol] <=> Chloride [extracellular space]
   Genes: CFTR

178. Chloride Transport via Hydroxide Antiport (2:1)
   H2O [cytosol] + 2 Chloride [extracellular space] => H2O [extracellular space] + 2 Chloride [cytosol]
   Genes: SLC26A6 or SLC26A6 or SLC26A6
   Evidence: PMID 12759755

179. GABA Transport by Bgt
   Sodium [extracellular space] + 4-Aminobutanoate [extracellular space] + Chloride [extracellular space] <=> Sodium [cytosol] + 4-Aminobutanoate [cytosol] + Chloride [cytosol]
   Genes: SLC6A12

180. 4-Aminobutyrate Reversible Transport in via Sodium Symport (1:2)
   2 Sodium [extracellular space] + 4-Aminobutanoate [extracellular space] <=> 2 Sodium [cytosol] + 4-Aminobutanoate [cytosol]
   Genes: SLC6A1 or SLC6A11 or SLC6A13 or SLC6A12
   Evidence: PMID 12719981

181. GABA Secretion via Secretory Vesicle (ATP Driven)
   H2O [cytosol] + ATP [cytosol] + 4-Aminobutanoate [cytosol] => H+ [cytosol] + ADP [cytosol] + Orthophosphate [cytosol] + 4-Aminobutanoate [extracellular space]
   Genes: SLC32A1
   Evidence: PMID 12750892, 15383652
   Note: SAB This reaction represents the ATP driven secretion of glu from the cell.  It leaves out the vesicle because a compartment is not available for that. ATP demand is not known for sure stoichiometrically, but 1:1 H coupling ratio is assumed, which could translate to 3 GABA/ATP.

182. Transport of 4-Aminobutyrate  via Proton Symport, Reversible
   H+ [extracellular space] + 4-Aminobutanoate [extracellular space] <=> H+ [cytosol] + 4-Aminobutanoate [cytosol]
   Genes: SLC36A1
   Evidence: PMID 11390972, 11959859

183. HMR 9604
   3 Sodium [extracellular space] + 4-Aminobutanoate [extracellular space] + 2 Chloride [extracellular space] => 3 Sodium [cytosol] + 4-Aminobutanoate [cytosol] + 2 Chloride [cytosol]
   Genes: SLC6A12

184. Malonate Transport, Antiport with Chloride
   Chloride [extracellular space] + Malonate [cytosol] <=> Chloride [cytosol] + Malonate [extracellular space]
   Evidence: PMID 3627105
   Note: Competitive inhibition of malonate uptake by eosin and inorganic anions, strongly implies that a common route exists for both inorganic anions and organic dianions, namely the anion-exchange Band 3 protein. 14C-Malonate which is nonmetabolized in the erythrocyte, could be a useful probe for monitoring anion-exchange in reconstituted Band 3 systems.

185. Malonate Transport, Antiport with Bicarbonate
   Bicarbonate [extracellular space] + Malonate [cytosol] <=> Bicarbonate [cytosol] + Malonate [extracellular space]
   Evidence: PMID 3627105
   Note: Competitive inhibition of malonate uptake by eosin and inorganic anions, strongly implies that a common route exists for both inorganic anions and organic dianions, namely the anion-exchange Band 3 protein. 14C-Malonate which is nonmetabolized in the erythrocyte, could be a useful probe for monitoring anion-exchange in reconstituted Band 3 systems.

186. HMR 7903
   Malonate [cytosol] <=> Malonate [extracellular space]

187. Transport of Leukotriene C4 via Bicarbonate Antiport
   Bicarbonate [cytosol] + Leukotriene C4 [extracellular space] <=> Bicarbonate [extracellular space] + Leukotriene C4 [cytosol]
   Genes: SLCO1B1 or SLCO1B3
   Evidence: PMID 10358072, 12507753, 9334206

188. Prostaglandin Transport via Bicarbonate Antiport
   Bicarbonate [cytosol] + Prostaglandin D2 [extracellular space] <=> Bicarbonate [extracellular space] + Prostaglandin D2 [cytosol]
   Genes: SLCO2A1
   Evidence: PMID 12507753, 8787677, 9334206

189. Prostaglandin Transport via Bicarbonate Antiport
   Bicarbonate [cytosol] + Prostaglandin E1 [extracellular space] <=> Bicarbonate [extracellular space] + Prostaglandin E1 [cytosol]
   Genes: SLCO2A1
   Evidence: PMID 12507753, 8787677, 9334206

190. Prostaglandin Transport via Bicarbonate Antiport
   Bicarbonate [cytosol] + Prostaglandin E2 [extracellular space] <=> Bicarbonate [extracellular space] + Prostaglandin E2 [cytosol]
   Genes: SLCO4A1 or SLCO2A1 or SLCO3A1 or SLCO1A2
   Evidence: PMID 12507753, 8787677, 9334206

191. Prostaglandin H2 Transport
   Bicarbonate [cytosol] + Prostaglandin H2 [extracellular space] <=> Bicarbonate [extracellular space] + Prostaglandin H2 [cytosol]
   Evidence: PMID 12827517, 12883891, 9187257

192. Prostaglandin I2 Transport
   Bicarbonate [cytosol] + Prostaglandin I2 [extracellular space] <=> Bicarbonate [extracellular space] + Prostaglandin I2 [cytosol]
   Evidence: PMID 12827517, 12883891, 9187257

193. Taurocholate Transport via Bicarbonate Antiport
   Bicarbonate [cytosol] + Taurocholic acid [extracellular space] <=> Bicarbonate [extracellular space] + Taurocholic acid [cytosol]
   Genes: SLCO4A1 or SLCO1A2 or SLCO1B3 or SLCO1B1
   Evidence: PMID 12507753, 9007731, 9334206

194. T4 Transport via Bicarbonate Antiport
   Bicarbonate [cytosol] + L-Thyroxine [extracellular space] <=> Bicarbonate [extracellular space] + L-Thyroxine [cytosol]
   Genes: SLCO1C1 or SLCO1A2 or SLCO4A1 or SLCO1B1
   Evidence: PMID 12507753, 9007731, 9334206

195. T3 Transport via Bicarbonate Antiport
   Bicarbonate [cytosol] + 3,3,5-Triiodo-L-Thyronine [extracellular space] <=> Bicarbonate [extracellular space] + 3,3,5-Triiodo-L-Thyronine [cytosol]
   Genes: SLCO1B3 or SLCO4A1 or SLCO1B1 or SLCO1A2 or SLCO1C1
   Evidence: PMID 12507753, 9007731, 9334206

196. Anion Exchanger (Ae) Tcdb:2.A.31.2.8
   Bicarbonate [extracellular space] + 2 Sodium [extracellular space] => Bicarbonate [cytosol] + 2 Sodium [cytosol]
   Genes: SLC4A5
   Evidence: PMID 14722772

197. Oxalate Transport via Bicarbonate Antiport
   2 Bicarbonate [cytosol] + Oxalate [extracellular space] => 2 Bicarbonate [extracellular space] + Oxalate [cytosol]
   Genes: SLC26A2 or SLC26A1 or SLC26A1 or SLC26A1 or SLC26A3
   Evidence: PMID 12759755

198. Resistance-Nodulation-Cell Division (Rnd) Tcdb:2.A.60.1.14
   Bicarbonate [cytosol] + Reduced Glutathione [cytosol] + Taurolithocholate [extracellular space] <=> Bicarbonate [extracellular space] + Reduced Glutathione [extracellular space] + Taurolithocholate [cytosol]
   Genes: SLCO1A2
   Evidence: PMID 11076394, 11076396, 14579113

199. Resistance-Nodulation-Cell Division (Rnd) Tcdb:2.A.60.1.14
   Bicarbonate [cytosol] + Reduced Glutathione [cytosol] + Glycolithocholate [extracellular space] <=> Bicarbonate [extracellular space] + Reduced Glutathione [extracellular space] + Glycolithocholate [cytosol]
   Genes: SLCO1A2
   Evidence: PMID 11076394, 11076396, 14579113

200. Resistance-Nodulation-Cell Division (Rnd) Tcdb:2.A.60.1.14
   Bicarbonate [cytosol] + Reduced Glutathione [cytosol] + Sulfoglycolithocholate [extracellular space] <=> Bicarbonate [extracellular space] + Reduced Glutathione [extracellular space] + Sulfoglycolithocholate [cytosol]
   Genes: SLCO1A2
   Evidence: PMID 11076394, 11076396, 14579113

201. Resistance-Nodulation-Cell Division (Rnd) Tcdb:2.A.60.1.14
   Bicarbonate [cytosol] + Reduced Glutathione [cytosol] + Sulfotaurolithocholate [extracellular space] <=> Bicarbonate [extracellular space] + Reduced Glutathione [extracellular space] + Sulfotaurolithocholate [cytosol]
   Genes: SLCO1A2
   Evidence: PMID 11076394, 11076396, 14579113

202. Resistance-Nodulation-Cell Division (Rnd) Tcdb:2.A.60.1.14
   Bicarbonate [cytosol] + Reduced Glutathione [cytosol] + L-Thyroxine [extracellular space] <=> Bicarbonate [extracellular space] + Reduced Glutathione [extracellular space] + L-Thyroxine [cytosol]
   Genes: SLCO1A2
   Evidence: PMID 11076394, 11076396, 14579113

203. Resistance-Nodulation-Cell Division (Rnd) Tcdb:2.A.60.1.14
   Bicarbonate [cytosol] + Reduced Glutathione [cytosol] + 3,3,5-Triiodo-L-Thyronine [extracellular space] <=> Bicarbonate [extracellular space] + Reduced Glutathione [extracellular space] + 3,3,5-Triiodo-L-Thyronine [cytosol]
   Genes: SLCO1A2
   Evidence: PMID 11076394, 11076396, 14579113

204. Resistance-Nodulation-Cell Division (Rnd) Tcdb:2.A.60.1.14
   Bicarbonate [cytosol] + Reduced Glutathione [cytosol] + 3,3',5'-Triiodothyronine [extracellular space] <=> Bicarbonate [extracellular space] + Reduced Glutathione [extracellular space] + 3,3',5'-Triiodothyronine [cytosol]
   Genes: SLCO1A2
   Evidence: PMID 11076394, 11076396, 14579113

205. Organic Anion Transporter 5 Utilized Transport
   3,3',5'-Triiodothyronine [extracellular space] <=> 3,3',5'-Triiodothyronine [cytosol]
   Genes: SLC22A10
   Evidence: PMID 11023036, 12739169, 12856180, 12883891, 1554704, 18021224, 4553030, 793184, 8725559, 8781017

206. Resistance-Nodulation-Cell Division (Rnd) Tcdb:2.A.60.1.14
   Bicarbonate [cytosol] + Reduced Glutathione [cytosol] + Prostaglandin E2 [extracellular space] <=> Bicarbonate [extracellular space] + Prostaglandin E2 [cytosol] + Reduced Glutathione [extracellular space]
   Genes: SLCO1A2
   Evidence: PMID 11076394, 11076396, 14579113

207. Resistance-Nodulation-Cell Division (Rnd) Tcdb:2.A.60.1.5
   Bicarbonate [cytosol] + Reduced Glutathione [cytosol] + Leukotriene C4 [extracellular space] <=> Bicarbonate [extracellular space] + Reduced Glutathione [extracellular space] + Leukotriene C4 [cytosol]
   Genes: SLCO1B1
   Evidence: PMID 11076394, 11076396, 14579113

208. Resistance-Nodulation-Cell Division (Rnd) Tcdb:2.A.60.1.5
   Bicarbonate [cytosol] + Reduced Glutathione [cytosol] + 9S,11,15S-Trihydroxy-Thromboxa-5Z,13E-Dien-1-Oic Acid [extracellular space] <=> Bicarbonate [extracellular space] + Reduced Glutathione [extracellular space] + 9S,11,15S-Trihydroxy-Thromboxa-5Z,13E-Dien-1-Oic Acid [cytosol]
   Genes: SLCO1B1
   Evidence: PMID 11076394, 11076396, 14579113

209. Organic Anion Transporter 5 Utilized Transport
   9S,11,15S-Trihydroxy-Thromboxa-5Z,13E-Dien-1-Oic Acid [extracellular space] <=> 9S,11,15S-Trihydroxy-Thromboxa-5Z,13E-Dien-1-Oic Acid [cytosol]
   Genes: SLC22A10
   Evidence: PMID 11023036, 12739169, 12856180, 12883891, 1554704, 18021224, 4553030, 793184, 8725559, 8781017

210. Resistance-Nodulation-Cell Division (Rnd) Tcdb:2.A.60.1.5
   Bicarbonate [cytosol] + Reduced Glutathione [cytosol] + Leukotriene E4 [extracellular space] <=> Bicarbonate [extracellular space] + Reduced Glutathione [extracellular space] + Leukotriene E4 [cytosol]
   Genes: SLCO1B1
   Evidence: PMID 11076394, 11076396, 14579113

211. Resistance-Nodulation-Cell Division (Rnd) Tcdb:2.A.60.1.14
   Bicarbonate [cytosol] + Reduced Glutathione [cytosol] + Histamine [extracellular space] <=> Bicarbonate [extracellular space] + Reduced Glutathione [extracellular space] + Histamine [cytosol]
   Genes: SLCO1A2
   Evidence: PMID 14579113

212. Resistance-Nodulation-Cell Division (Rnd) Tcdb:2.A.60.1.14
   Bicarbonate [cytosol] + Reduced Glutathione [cytosol] + Norepinephrine [extracellular space] <=> Bicarbonate [extracellular space] + Norepinephrine [cytosol] + Reduced Glutathione [extracellular space]
   Genes: SLCO1A2
   Evidence: PMID 14579113

213. Resistance-Nodulation-Cell Division (Rnd) Tcdb:2.A.60.1.14
   Bicarbonate [cytosol] + Reduced Glutathione [cytosol] + Serotonin [extracellular space] <=> Bicarbonate [extracellular space] + Serotonin [cytosol] + Reduced Glutathione [extracellular space]
   Genes: SLCO1A2
   Evidence: PMID 14579113

214. Resistance-Nodulation-Cell Division (Rnd) Tcdb:2.A.60.1.14
   Bicarbonate [cytosol] + Acetylcholine [extracellular space] + Reduced Glutathione [cytosol] <=> Bicarbonate [extracellular space] + Acetylcholine [cytosol] + Reduced Glutathione [extracellular space]
   Genes: SLCO1A2
   Evidence: PMID 14579113

215. Acetylcholine Secretion via Secretory Vesicle (ATP Driven)
   H2O [cytosol] + ATP [cytosol] + Acetylcholine [cytosol] => H+ [cytosol] + ADP [cytosol] + Orthophosphate [cytosol] + Acetylcholine [extracellular space]
   Genes: SLC18A3
   Evidence: PMID 12827358, 15383652
   Note: SAB This reaction represents the ATP driven secretion of ach from the cell.  It leaves out the vesicle because that is not a compartment.  ATP:H ratio is assumed as 1:3 for vacuolar ATPase and substrate:h ratio is 1:2.  This gives a 3:2 ratio for substrate:ATP

216. Major Facilitator (Mfs) Tcdb:2.A.1.19.1
   Acetylcholine [extracellular space] <=> Acetylcholine [cytosol]
   Genes: SLC22A1
   Evidence: PMID 12883891

217. Resistance-Nodulation-Cell Division (Rnd) Tcdb:2.A.60.1.14
   Bicarbonate [cytosol] + Reduced Glutathione [cytosol] + Dopamine [extracellular space] <=> Bicarbonate [extracellular space] + Dopamine [cytosol] + Reduced Glutathione [extracellular space]
   Genes: SLCO1A2
   Evidence: PMID 14579113

218. Transport of Dopamine  via Sodium Symport (1:2), Reversible
   2 Sodium [extracellular space] + Dopamine [extracellular space] <=> 2 Sodium [cytosol] + Dopamine [cytosol]
   Genes: SLC6A2 or SLC6A3
   Evidence: PMID 12719981

219. Transport of Dopamine via Uniport
   Dopamine [extracellular space] <=> Dopamine [cytosol]
   Genes: SLC22A3 or SLC22A2 or SLC22A2 or SLC22A5
   Evidence: PMID 12883891
   Note: SAB electrogenic, Na indepdendent & rev NJ

220. Secretion of Dopamine via Secretory Vesicle (ATP Driven), EC 2.1.1.6
   H2O [cytosol] + ATP [cytosol] + Dopamine [cytosol] => H+ [cytosol] + ADP [cytosol] + Orthophosphate [cytosol] + Dopamine [extracellular space]
   Genes: SLC18A1 or SLC18A2
   Evidence: PMID 12827358, 15383652
   Note: SAB This reaction represents the ATP driven secretion of dopa from the cell.  It leaves out the vesicle because that is not a compartment.  ATP:H ratio is assumed as 1:3 for vacuolar ATPase and substrate:h ratio is 1:2.  This gives a 3:2 ratio for substrate:ATP

221. Dopa Transport by Ent4
   H+ [extracellular space] + Dopamine [extracellular space] <=> H+ [cytosol] + Dopamine [cytosol]
   Genes: SLC29A4

222. HMR 9614
   Sodium [extracellular space] + Dopamine [extracellular space] => Sodium [cytosol] + Dopamine [cytosol]
   Genes: SLC6A3

223. Resistance-Nodulation-Cell Division (Rnd) Tcdb:2.A.60.1.2
   Bicarbonate [cytosol] + Arachidonate [extracellular space] + Reduced Glutathione [cytosol] <=> Bicarbonate [extracellular space] + Arachidonate [cytosol] + Reduced Glutathione [extracellular space]
   Genes: SLCO2A1
   Evidence: PMID 11076394, 11076396, 14579113

224. Fatty Acid Transport via Diffusion
   Arachidonate [extracellular space] <=> Arachidonate [cytosol]
   Genes: SLC27A5
   Evidence: PMID 11788354, 12864740

225. Fatty Acid Electroneutral Transport
   Sodium [cytosol] + Arachidonate [cytosol] <=> Sodium [extracellular space] + Arachidonate [extracellular space]
   Genes: SLC27A5
   Evidence: PMID 10479480, 12856180, 15522816
   Note: electroneutral transport NJ

226. Resistance-Nodulation-Cell Division (Rnd) Tcdb:2.A.60.1.5
   Bicarbonate [cytosol] + Arachidonate [extracellular space] + Glutathionyl-Leuc4 [cytosol] => Bicarbonate [extracellular space] + Arachidonate [cytosol] + Glutathionyl-Leuc4 [extracellular space]
   Genes: SLCO1B1
   Evidence: PMID 11076396, 14579113

227. ATP-Binding Cassette (ABC) Tcdb:3.A.1.211.1, EC 1.3.3.6
   H2O [cytosol] + ATP [cytosol] + Arachidonate [cytosol] => H+ [cytosol] + ADP [cytosol] + Orthophosphate [cytosol] + Arachidonate [extracellular space]
   Genes: ABCA1
   Evidence: PMID 16858612

228. Resistance-Nodulation-Cell Division (Rnd) Tcdb:2.A.60.1.5
   Bicarbonate [cytosol] + Arachidonate [extracellular space] + 1-(S-Glutathionyl)-2,4-Dinitrobenzene [cytosol] => Bicarbonate [extracellular space] + Arachidonate [cytosol] + 1-(S-Glutathionyl)-2,4-Dinitrobenzene [extracellular space]
   Genes: SLCO1B1
   Evidence: PMID 11076396, 14579113

229. Resistance-Nodulation-Cell Division (Rnd) Tcdb:2.A.60.1.2
   Bicarbonate [cytosol] + Reduced Glutathione [cytosol] + Leukotriene D4 [extracellular space] <=> Bicarbonate [extracellular space] + Reduced Glutathione [extracellular space] + Leukotriene D4 [cytosol]
   Genes: SLCO2A1
   Evidence: PMID 11076394, 11076396, 14579113

230. Resistance-Nodulation-Cell Division (Rnd) Tcdb:2.A.60.1.2
   Bicarbonate [cytosol] + Reduced Glutathione [cytosol] + W-Hydroxyl Arachidonic Acid [extracellular space] <=> Bicarbonate [extracellular space] + Reduced Glutathione [extracellular space] + W-Hydroxyl Arachidonic Acid [cytosol]
   Genes: SLCO2A1
   Evidence: PMID 11076394, 11076396, 14579113

231. Resistance-Nodulation-Cell Division (Rnd) Tcdb:2.A.60.1.2
   Bicarbonate [cytosol] + Reduced Glutathione [cytosol] + Leukotriene A4 [extracellular space] <=> Bicarbonate [extracellular space] + Leukotriene A4 [cytosol] + Reduced Glutathione [extracellular space]
   Genes: SLCO2A1
   Evidence: PMID 11076394, 11076396, 14579113

232. Resistance-Nodulation-Cell Division (Rnd) Tcdb:2.A.60.1.2
   Bicarbonate [cytosol] + Reduced Glutathione [cytosol] + Leukotriene B4 [extracellular space] <=> Bicarbonate [extracellular space] + Reduced Glutathione [extracellular space] + Leukotriene B4 [cytosol]
   Genes: SLCO2A1
   Evidence: PMID 11076394, 11076396, 14579113

233. Resistance-Nodulation-Cell Division (Rnd) Tcdb:2.A.60.1.2
   Bicarbonate [cytosol] + Reduced Glutathione [cytosol] + Leukotriene F4 [extracellular space] <=> Bicarbonate [extracellular space] + Reduced Glutathione [extracellular space] + Leukotriene F4 [cytosol]
   Genes: SLCO2A1
   Evidence: PMID 11076394, 11076396, 14579113

234. Resistance-Nodulation-Cell Division (Rnd) Tcdb:2.A.60.1.2
   Bicarbonate [cytosol] + Reduced Glutathione [cytosol] + Prostaglandin-A1 [extracellular space] <=> Bicarbonate [extracellular space] + Reduced Glutathione [extracellular space] + Prostaglandin-A1 [cytosol]
   Genes: SLCO2A1
   Evidence: PMID 11076394, 11076396, 14579113

235. Organic Anion Transporter 5 Utilized Transport
   Prostaglandin-A1 [extracellular space] <=> Prostaglandin-A1 [cytosol]
   Genes: SLC22A10
   Evidence: PMID 11023036, 12739169, 12856180, 12883891, 1554704, 18021224, 4553030, 793184, 8725559, 8781017

236. Resistance-Nodulation-Cell Division (Rnd) Tcdb:2.A.60.1.2
   Bicarbonate [cytosol] + Reduced Glutathione [cytosol] + Prostaglandin-A2 [extracellular space] <=> Bicarbonate [extracellular space] + Reduced Glutathione [extracellular space] + Prostaglandin-A2 [cytosol]
   Genes: SLCO2A1
   Evidence: PMID 11076394, 11076396, 14579113

237. Organic Anion Transporter 5 Utilized Transport
   Prostaglandin-A2 [extracellular space] <=> Prostaglandin-A2 [cytosol]
   Genes: SLC22A10
   Evidence: PMID 11023036, 12739169, 12856180, 12883891, 1554704, 18021224, 4553030, 793184, 8725559, 8781017

238. Transport of Prostaglandin A2, Lactate Antiport
   (S)-Lactate [extracellular space] + Prostaglandin-A2 [cytosol] <=> (S)-Lactate [cytosol] + Prostaglandin-A2 [extracellular space]
   Evidence: PMID 11997326

239. Resistance-Nodulation-Cell Division (Rnd) Tcdb:2.A.60.1.5
   Bicarbonate [cytosol] + Glutathionyl-Leuc4 [cytosol] + Prostaglandin-A2 [extracellular space] => Bicarbonate [extracellular space] + Glutathionyl-Leuc4 [extracellular space] + Prostaglandin-A2 [cytosol]
   Genes: SLCO1B1
   Evidence: PMID 11076396, 14579113

240. Transport of Prostaglandin A2, Diffusion
   Prostaglandin-A2 [cytosol] <=> Prostaglandin-A2 [extracellular space]
   Note: no evidence for such reaction,diffusion is assumed.

241. Resistance-Nodulation-Cell Division (Rnd) Tcdb:2.A.60.1.5
   Bicarbonate [cytosol] + 1-(S-Glutathionyl)-2,4-Dinitrobenzene [cytosol] + Prostaglandin-A2 [extracellular space] => Bicarbonate [extracellular space] + 1-(S-Glutathionyl)-2,4-Dinitrobenzene [extracellular space] + Prostaglandin-A2 [cytosol]
   Genes: SLCO1B1
   Evidence: PMID 11076396, 14579113

242. Resistance-Nodulation-Cell Division (Rnd) Tcdb:2.A.60.1.2
   Bicarbonate [cytosol] + Reduced Glutathione [cytosol] + Prostaglandin-B1 [extracellular space] <=> Bicarbonate [extracellular space] + Reduced Glutathione [extracellular space] + Prostaglandin-B1 [cytosol]
   Genes: SLCO2A1
   Evidence: PMID 11076394, 11076396, 14579113

243. Organic Anion Transporter 5 Utilized Transport
   Prostaglandin-B1 [extracellular space] <=> Prostaglandin-B1 [cytosol]
   Genes: SLC22A10
   Evidence: PMID 11023036, 12739169, 12856180, 12883891, 1554704, 18021224, 4553030, 793184, 8725559, 8781017

244. Resistance-Nodulation-Cell Division (Rnd) Tcdb:2.A.60.1.2
   Bicarbonate [cytosol] + Reduced Glutathione [cytosol] + Prostaglandin-B2 [extracellular space] <=> Bicarbonate [extracellular space] + Reduced Glutathione [extracellular space] + Prostaglandin-B2 [cytosol]
   Genes: SLCO2A1
   Evidence: PMID 11076394, 11076396, 14579113

245. Organic Anion Transporter 5 Utilized Transport
   Prostaglandin-B2 [extracellular space] <=> Prostaglandin-B2 [cytosol]
   Genes: SLC22A10
   Evidence: PMID 11023036, 12739169, 12856180, 12883891, 1554704, 18021224, 4553030, 793184, 8725559, 8781017

246. Resistance-Nodulation-Cell Division (Rnd) Tcdb:2.A.60.1.2
   Bicarbonate [cytosol] + Reduced Glutathione [cytosol] + Prostaglandin-C1 [extracellular space] <=> Bicarbonate [extracellular space] + Reduced Glutathione [extracellular space] + Prostaglandin-C1 [cytosol]
   Genes: SLCO2A1
   Evidence: PMID 11076394, 11076396, 14579113

247. Organic Anion Transporter 5 Utilized Transport
   Prostaglandin-C1 [extracellular space] <=> Prostaglandin-C1 [cytosol]
   Genes: SLC22A10
   Evidence: PMID 11023036, 12739169, 12856180, 12883891, 1554704, 18021224, 4553030, 793184, 8725559, 8781017

248. Resistance-Nodulation-Cell Division (Rnd) Tcdb:2.A.60.1.2
   Bicarbonate [cytosol] + Reduced Glutathione [cytosol] + Prostaglandin-C2 [extracellular space] <=> Bicarbonate [extracellular space] + Reduced Glutathione [extracellular space] + Prostaglandin-C2 [cytosol]
   Genes: SLCO2A1
   Evidence: PMID 11076394, 11076396, 14579113

249. Organic Anion Transporter 5 Utilized Transport
   Prostaglandin-C2 [extracellular space] <=> Prostaglandin-C2 [cytosol]
   Genes: SLC22A10
   Evidence: PMID 11023036, 12739169, 12856180, 12883891, 1554704, 18021224, 4553030, 793184, 8725559, 8781017

250. Resistance-Nodulation-Cell Division (Rnd) Tcdb:2.A.60.1.2
   Bicarbonate [cytosol] + Reduced Glutathione [cytosol] + Prostaglandin-D1 [extracellular space] <=> Bicarbonate [extracellular space] + Reduced Glutathione [extracellular space] + Prostaglandin-D1 [cytosol]
   Genes: SLCO2A1
   Evidence: PMID 11076394, 11076396, 14579113

251. Organic Anion Transporter 5 Utilized Transport
   Prostaglandin-D1 [extracellular space] <=> Prostaglandin-D1 [cytosol]
   Genes: SLC22A10
   Evidence: PMID 11023036, 12739169, 12856180, 12883891, 1554704, 18021224, 4553030, 793184, 8725559, 8781017

252. Resistance-Nodulation-Cell Division (Rnd) Tcdb:2.A.60.1.2
   Bicarbonate [cytosol] + Reduced Glutathione [cytosol] + Prostaglandin D2 [extracellular space] <=> Bicarbonate [extracellular space] + Reduced Glutathione [extracellular space] + Prostaglandin D2 [cytosol]
   Genes: SLCO2A1
   Evidence: PMID 11076394, 11076396, 14579113

253. Resistance-Nodulation-Cell Division (Rnd) Tcdb:2.A.60.1.2
   Bicarbonate [cytosol] + Reduced Glutathione [cytosol] + Prostaglandin-D3 [extracellular space] <=> Bicarbonate [extracellular space] + Reduced Glutathione [extracellular space] + Prostaglandin-D3 [cytosol]
   Genes: SLCO2A1
   Evidence: PMID 11076394, 11076396, 14579113

254. Organic Anion Transporter 5 Utilized Transport
   Prostaglandin-D3 [extracellular space] <=> Prostaglandin-D3 [cytosol]
   Genes: SLC22A10
   Evidence: PMID 11023036, 12739169, 12856180, 12883891, 1554704, 18021224, 4553030, 793184, 8725559, 8781017

255. Resistance-Nodulation-Cell Division (Rnd) Tcdb:2.A.60.1.2
   Bicarbonate [cytosol] + Reduced Glutathione [cytosol] + Prostaglandin E1 [extracellular space] <=> Bicarbonate [extracellular space] + Prostaglandin E1 [cytosol] + Reduced Glutathione [extracellular space]
   Genes: SLCO2A1
   Evidence: PMID 11076394, 11076396, 14579113

256. Resistance-Nodulation-Cell Division (Rnd) Tcdb:2.A.60.1.2
   Bicarbonate [cytosol] + Reduced Glutathione [cytosol] + Prostaglandin-E3 [extracellular space] <=> Bicarbonate [extracellular space] + Reduced Glutathione [extracellular space] + Prostaglandin-E3 [cytosol]
   Genes: SLCO2A1
   Evidence: PMID 11076394, 11076396, 14579113

257. Organic Anion Transporter 5 Utilized Transport
   Prostaglandin-E3 [extracellular space] <=> Prostaglandin-E3 [cytosol]
   Genes: SLC22A10
   Evidence: PMID 11023036, 12739169, 12856180, 12883891, 1554704, 18021224, 4553030, 793184, 8725559, 8781017

258. Transport of Prostaglandin E3, Lactate Antiport
   (S)-Lactate [extracellular space] + Prostaglandin-E3 [cytosol] <=> (S)-Lactate [cytosol] + Prostaglandin-E3 [extracellular space]
   Evidence: PMID 11997326

259. Resistance-Nodulation-Cell Division (Rnd) Tcdb:2.A.60.1.5
   Bicarbonate [cytosol] + Glutathionyl-Leuc4 [cytosol] + Prostaglandin-E3 [extracellular space] => Bicarbonate [extracellular space] + Glutathionyl-Leuc4 [extracellular space] + Prostaglandin-E3 [cytosol]
   Genes: SLCO1B1
   Evidence: PMID 11076396, 14579113

260. Transport of Prostaglandin E3, Diffusion
   Prostaglandin-E3 [cytosol] <=> Prostaglandin-E3 [extracellular space]
   Note: no evidence for such reaction,diffusion is assumed.

261. Resistance-Nodulation-Cell Division (Rnd) Tcdb:2.A.60.1.5
   Bicarbonate [cytosol] + 1-(S-Glutathionyl)-2,4-Dinitrobenzene [cytosol] + Prostaglandin-E3 [extracellular space] => Bicarbonate [extracellular space] + 1-(S-Glutathionyl)-2,4-Dinitrobenzene [extracellular space] + Prostaglandin-E3 [cytosol]
   Genes: SLCO1B1
   Evidence: PMID 11076396, 14579113

262. Resistance-Nodulation-Cell Division (Rnd) Tcdb:2.A.60.1.2
   Bicarbonate [cytosol] + Reduced Glutathione [cytosol] + Prostaglandin-F1Alpha [extracellular space] <=> Bicarbonate [extracellular space] + Reduced Glutathione [extracellular space] + Prostaglandin-F1Alpha [cytosol]
   Genes: SLCO2A1
   Evidence: PMID 11076394, 11076396, 14579113

263. Organic Anion Transporter 5 Utilized Transport
   Prostaglandin-F1Alpha [extracellular space] <=> Prostaglandin-F1Alpha [cytosol]
   Genes: SLC22A10
   Evidence: PMID 11023036, 12739169, 12856180, 12883891, 1554704, 18021224, 4553030, 793184, 8725559, 8781017

264. Resistance-Nodulation-Cell Division (Rnd) Tcdb:2.A.60.1.2
   Bicarbonate [cytosol] + Reduced Glutathione [cytosol] + Prostaglandin F2Alpha [extracellular space] <=> Bicarbonate [extracellular space] + Prostaglandin F2Alpha [cytosol] + Reduced Glutathione [extracellular space]
   Genes: SLCO2A1
   Evidence: PMID 11076394, 11076396, 14579113

265. Resistance-Nodulation-Cell Division (Rnd) Tcdb:2.A.60.1.2
   Bicarbonate [cytosol] + Reduced Glutathione [cytosol] + Prostaglandin-F2Beta [extracellular space] <=> Bicarbonate [extracellular space] + Reduced Glutathione [extracellular space] + Prostaglandin-F2Beta [cytosol]
   Genes: SLCO2A1
   Evidence: PMID 11076394, 11076396, 14579113

266. Organic Anion Transporter 5 Utilized Transport
   Prostaglandin-F2Beta [extracellular space] <=> Prostaglandin-F2Beta [cytosol]
   Genes: SLC22A10
   Evidence: PMID 11023036, 12739169, 12856180, 12883891, 1554704, 18021224, 4553030, 793184, 8725559, 8781017

267. Resistance-Nodulation-Cell Division (Rnd) Tcdb:2.A.60.1.2
   Bicarbonate [cytosol] + Reduced Glutathione [cytosol] + Prostaglandin-G2 [extracellular space] <=> Bicarbonate [extracellular space] + Reduced Glutathione [extracellular space] + Prostaglandin-G2 [cytosol]
   Genes: SLCO2A1
   Evidence: PMID 11076394, 11076396, 14579113

268. Organic Anion Transporter 5 Utilized Transport
   Prostaglandin-G2 [extracellular space] <=> Prostaglandin-G2 [cytosol]
   Genes: SLC22A10
   Evidence: PMID 11023036, 12739169, 12856180, 12883891, 1554704, 18021224, 4553030, 793184, 8725559, 8781017

269. Resistance-Nodulation-Cell Division (Rnd) Tcdb:2.A.60.1.2
   Bicarbonate [cytosol] + Reduced Glutathione [cytosol] + Prostaglandin H2 [extracellular space] <=> Bicarbonate [extracellular space] + Reduced Glutathione [extracellular space] + Prostaglandin H2 [cytosol]
   Genes: SLCO2A1
   Evidence: PMID 11076394, 11076396, 14579113

270. Resistance-Nodulation-Cell Division (Rnd) Tcdb:2.A.60.1.2
   Bicarbonate [cytosol] + Reduced Glutathione [cytosol] + Prostaglandin I2 [extracellular space] <=> Bicarbonate [extracellular space] + Reduced Glutathione [extracellular space] + Prostaglandin I2 [cytosol]
   Genes: SLCO2A1
   Evidence: PMID 11076394, 11076396, 14579113

271. Bicarbonate Transport (Na/Hco3 Symport)
   Bicarbonate [extracellular space] + Sodium [extracellular space] <=> Bicarbonate [cytosol] + Sodium [cytosol]
   Genes: SLC4A7
   Evidence: PMID 10993873, 14722772

272. Sulfate Transport via Bicarbonate Antiport
   2 Bicarbonate [cytosol] + Sulfate [extracellular space] => 2 Bicarbonate [extracellular space] + Sulfate [cytosol]
   Genes: SLC26A7 or SLC26A9 or SLC26A2 or SLC26A7 or SLC26A8 or SLC26A11 or SLC26A1 or SLC26A8 or SLC26A1 or SLC26A1 or SLC26A9 or SLC26A3
   Evidence: PMID 12759755

273. Symport of Bicarbonate and Sodium
   3 Bicarbonate [extracellular space] + Sodium [extracellular space] <=> 3 Bicarbonate [cytosol] + Sodium [cytosol]
   Genes: SLC4A5 or SLC4A4 or SLC4A5 or SLC4A5 or SLC4A5
   Evidence: PMID 11875267, 18077606
   Note: Na/hco3 co-transporter, expressed at the basolateral side, meant for uptake of hco3, expressed highly in the intestine (NBC1).